MNXR158075: 3R 3 Hydroxybutanoyl acyl carrier protein hydro lyase

Reaction: But 2 enoyl acyl carrier protein + H2O = 3R 3 Hydroxybutanoyl acyl carrier protein
Not balanced or not checked.
Compounds:
- But 2 enoyl acyl carrier protein (MNXM1091689; biggM:2beacp)
- H2O (WATER; mnx:WATER), H2O, charge 0, SMILES [H]O[H]
- 3R 3 Hydroxybutanoyl acyl carrier protein (MNXM1091761; biggM:3hbacp)

The same reaction in each source database:
- BiGG HBUHL1 (3R 3 Hydroxybutanoyl acyl carrier protein hydro lyase): H2O H2O + But 2 enoyl acyl carrier protein = 3R  3 Hydroxybutanoyl acyl carrier protein
